Drug group: Acorafloxacin
KEGG drug group DG01626
Also called: Avarofloxacin

[Class]
Antibacterial
DG01550  Quinolone
DG01549  Fluoroquinolone

[Members]
D10435  Acorafloxacin (USAN/INN)
D10544  Acorafloxacin hydrochloride (USAN)
